MNXR168787: malate dehydrogenase (quinone)

Reaction: (S)-malate (MNXM1107192) + a quinone (MNXM740099) = oxaloacetate (MNXM46) + a quinol (MNXM56807)
Mass and charge balanced.
EC numbers: 1.1.5.4 (malate dehydrogenase (quinone))

The same reaction in each source database:
- Rhea 46012: (S)-malate + a quinone = a quinol + oxaloacetate
